Cofactor and Prosthetic Group Biosynthesis in Escherichia coli IAI39 (part 1 of 2)
Subsystem of iECIAI39_1322, a genome-scale metabolic model of Escherichia coli IAI39. It holds 228 reactions and 180 genes.

reaction | equation | compartment | EC | gene rule | PMID
ACPS1: Acyl-carrier protein synthase | Apoprotein + CoA → Acyl carrier protein + H+ + Adenosine 3',5'-bisphosphate | cytosol | 2.7.8.7 | acpT [ECIAI39_3956] or acpS [ECIAI39_2768] | -
ADCS: 4-amino-4-deoxychorismate synthase | Chorismate + L-Glutamine → 4-amino-4-deoxychorismate + L-Glutamate | cytosol | 2.6.1.85 | pabA [ECIAI39_3844] and pabB [ECIAI39_1240] | -
ADCL: 4-aminobenzoate synthase | 4-amino-4-deoxychorismate → 4-Aminobenzoate + H+ + Pyruvate | cytosol | 4.1.3.38 | pabC [ECIAI39_2065] | -
DHPS2: Dihydropteroate synthase | 4-Aminobenzoate + 6-hydroxymethyl-dihydropterin pyrophosphate → Dihydropteroate + Diphosphate | cytosol | 2.5.1.15 | folP [ECIAI39_3672] | -
DHFS: Dihydrofolate synthase | ATP + Dihydropteroate + L-Glutamate → ADP + 7,8-Dihydrofolate + H+ + Phosphate | cytosol | 6.3.2.12, 6.3.2.17 | folC [ECIAI39_2464] | -
DHFR: Dihydrofolate reductase | 7,8-Dihydrofolate + H+ + NADPH ⇌ NADP+ + 5,6,7,8-Tetrahydrofolate | cytosol | 1.5.1.3 | folM [ECIAI39_1452] or folA [ECIAI39_0049] | -
DXPS: 1-deoxy-D-xylulose 5-phosphate synthase | Glyceraldehyde 3-phosphate + H+ + Pyruvate → CO2 + 1-deoxy-D-xylulose 5-phosphate | cytosol | 2.2.1.7 | dxs [ECIAI39_0256] | -
DXPRIi: 1-deoxy-D-xylulose reductoisomerase | 1-deoxy-D-xylulose 5-phosphate + H+ + NADPH → 2-C-methyl-D-erythritol 4-phosphate + NADP+ | cytosol | 1.1.1.267 | dxr [ECIAI39_0176] | -
MEPCT: 2-C-methyl-D-erythritol 4-phosphate cytidylyltransferase | 2-C-methyl-D-erythritol 4-phosphate + CTP + H+ → 4-(cytidine 5'-diphospho)-2-C-methyl-D-erythritol + Diphosphate | cytosol | 2.7.7.60 | ispD [ECIAI39_2936] | -
CDPMEK: 4-(cytidine 5'-diphospho)-2-C-methyl-D-erythritol kinase | 4-(cytidine 5'-diphospho)-2-C-methyl-D-erythritol + ATP → 2-phospho-4-(cytidine 5'-diphospho)-2-C-methyl-D-erythritol + ADP + H+ | cytosol | 2.7.1.148 | ispE [ECIAI39_1544] | -
MECDPS: 2-C-methyl-D-erythritol 2,4-cyclodiphosphate synthase | 2-phospho-4-(cytidine 5'-diphospho)-2-C-methyl-D-erythritol → 2-C-methyl-D-erythritol 2,4-cyclodiphosphate + CMP | cytosol | 4.6.1.12 | ispF [ECIAI39_2935] | -
MECDPDH5: 2C-methyl-D-erythritol 2,4 cyclodiphosphate dehydratase | 2-C-methyl-D-erythritol 2,4-cyclodiphosphate + 2 Flavodoxin reduced + H+ → 2 Flavodoxin semi oxidized + 1-hydroxy-2-methyl-2-(E)-butenyl 4-diphosphate + H2O | cytosol | - | (fldB [ECIAI39_3311] and ispG [ECIAI39_2716]) or (fldA [ECIAI39_0642] and ispG [ECIAI39_2716]) | -
DMPPS: 1-hydroxy-2-methyl-2-(E)-butenyl 4-diphosphate reductase (dmpp) | 1-hydroxy-2-methyl-2-(E)-butenyl 4-diphosphate + H+ + NADH → Dimethylallyl diphosphate + H2O + NAD+ | cytosol | 1.17.1.2 | ispH [ECIAI39_0030] | -
DMATT: Dimethylallyltranstransferase | Dimethylallyl diphosphate + Isopentenyl diphosphate → Geranyl diphosphate + Diphosphate | cytosol | 2.5.1.1 | ispA [ECIAI39_0255] | -
GRTT: Geranyltranstransferase | Geranyl diphosphate + Isopentenyl diphosphate → Farnesyl diphosphate + Diphosphate | cytosol | 2.5.1.10 | ispA [ECIAI39_0255] | -
HEMEOS: Heme O synthase | Farnesyl diphosphate + H2O + Protoheme → Heme O + Diphosphate | cytosol | 2.5.1.- | cyoE [ECIAI39_0245] | -
OCTDPS: Octaprenyl pyrophosphate synthase | Farnesyl diphosphate + 5 Isopentenyl diphosphate → All-trans-Octaprenyl diphosphate + 5 Diphosphate | cytosol | 2.5.1.90 | ispB [ECIAI39_3682] | -
DHNAOT4: 1,4-dihydroxy-2-naphthoate octaprenyltransferase | 1,4-Dihydroxy-2-naphthoate + H+ + All-trans-Octaprenyl diphosphate → 2-Demethylmenaquinol 8 + CO2 + Diphosphate | cytosol | 2.5.1.74 | menA [ECIAI39_3064] | -
AMMQLT8: S-adenosylmethione:2-demthylmenaquinole methyltransferase (menaquinone 8) | 2-Demethylmenaquinol 8 + S-Adenosyl-L-methionine → S-Adenosyl-L-homocysteine + H+ + Menaquinol 8 | cytosol | 2.1.1.163 | ubiE [ECIAI39_3162] | -
HBZOPT: Hydroxybenzoate octaprenyltransferase | 4-Hydroxybenzoate + All-trans-Octaprenyl diphosphate → 3-Octaprenyl-4-hydroxybenzoate + Diphosphate | cytosol | 2.5.1.39 | ubiA [ECIAI39_4461] | -
OPHBDC: Octaprenyl-hydroxybenzoate decarboxylase | 3-Octaprenyl-4-hydroxybenzoate + H+ → 2-Octaprenylphenol + CO2 | cytosol | 4.1.1.98 | ubiD [ECIAI39_3154] and ubiX [ECIAI39_2460] | -
OPHHX: 2-Octaprenylphenol hydroxylase | 2-Octaprenylphenol + 0.5 O2 → 2-Octaprenyl-6-hydroxyphenol | cytosol | - | ubiB [ECIAI39_3160] | -
OHPHM: 2-octaprenyl-6-hydroxyphenol methylase | 2-Octaprenyl-6-hydroxyphenol + S-Adenosyl-L-methionine → 2-Octaprenyl-6-methoxyphenol + S-Adenosyl-L-homocysteine + H+ | cytosol | 2.1.1.222 | ubiG [ECIAI39_2373] | -
OMPHHX: 2-octaprenyl-6-methoxyphenol hydroxylase | 2-Octaprenyl-6-methoxyphenol + 0.5 O2 → 2-Octaprenyl-6-methoxy-1,4-benzoquinol | cytosol | - | ubiH [ECIAI39_3323] | -
OMBZLM: 2-Octaprenyl-6-methoxy-benzoquinol methylase | 2-Octaprenyl-6-methoxy-1,4-benzoquinol + S-Adenosyl-L-methionine → 2-Octaprenyl-3-methyl-6-methoxy- 1,4-benzoquinol + S-Adenosyl-L-homocysteine + H+ | cytosol | 2.1.1.201 | ubiE [ECIAI39_3162] | -
OMMBLHX: 2-Octaprenyl-3-methyl-6-methoxy-1,4-benzoquinol hydroxylase | 2-Octaprenyl-3-methyl-6-methoxy- 1,4-benzoquinol + 0.5 O2 → 2-Octaprenyl-3-methyl-5-hydroxy-6-methoxy-1,4-benzoquinol | cytosol | - | ubiF [ECIAI39_0629] | -
DMQMT: 3-Dimethylubiquinonol 3-methyltransferase | 2-Octaprenyl-3-methyl-5-hydroxy-6-methoxy-1,4-benzoquinol + S-Adenosyl-L-methionine → S-Adenosyl-L-homocysteine + H+ + Ubiquinol-8 | cytosol | 2.1.1.64 | ubiG [ECIAI39_2373] | -
OMMBLHX3: 2-Octaprenyl-3-methyl-6-methoxy-1,4-benzoquinol hydroxylase (anaerobic) | 2-Octaprenyl-3-methyl-6-methoxy- 1,4-benzoquinol + 2 ATP + 3 H2O + NAD+ → 2-Octaprenyl-3-methyl-5-hydroxy-6-methoxy-1,4-benzoquinol + 2 ADP + 3 H+ + NADH + 2 Phosphate | cytosol | - | - | -
OMPHHX3: 2-octaprenyl-6-methoxyphenol hydroxylase (anaerobic) | 2-Octaprenyl-6-methoxyphenol + 2 ATP + 3 H2O + NAD+ → 2-Octaprenyl-6-methoxy-1,4-benzoquinol + 2 ADP + 3 H+ + NADH + 2 Phosphate | cytosol | - | - | -
OPHHX3: 2-Octaprenylphenol hydroxylase (anaerobic) | 2-Octaprenylphenol + 2 ATP + 3 H2O + NAD+ → 2-Octaprenyl-6-hydroxyphenol + 2 ADP + 3 H+ + NADH + 2 Phosphate | cytosol | - | - | -
UDCPDPS: Undecaprenyl diphosphate synthase | Farnesyl diphosphate + 8 Isopentenyl diphosphate → 8 Diphosphate + Undecaprenyl diphosphate | cytosol | 2.5.1.31 | ispU [ECIAI39_0177] | -
IPDDI: Isopentenyl-diphosphate D-isomerase | Isopentenyl diphosphate ⇌ Dimethylallyl diphosphate | cytosol | 5.3.3.2 | idi [ECIAI39_3305] | -
IPDPS: 1-hydroxy-2-methyl-2-(E)-butenyl 4-diphosphate reductase (ipdp) | 1-hydroxy-2-methyl-2-(E)-butenyl 4-diphosphate + H+ + NADH → H2O + Isopentenyl diphosphate + NAD+ | cytosol | 1.17.1.2 | ispH [ECIAI39_0030] | -
MECDPDH2: 2C-methyl-D-erythritol 2,4 cyclodiphosphate dehydratase | 2-C-methyl-D-erythritol 2,4-cyclodiphosphate + NADH → 1-hydroxy-2-methyl-2-(E)-butenyl 4-diphosphate + H2O + NAD+ | cytosol | - | ispG [ECIAI39_2716] | -
PDX5PS: Pyridoxine 5'-phosphate synthase | 1-deoxy-D-xylulose 5-phosphate + NAD+ + O-Phospho-4-hydroxy-L-threonine → CO2 + 2 H2O + H+ + NADH + Pyridoxine 5'-phosphate + Phosphate | cytosol | - | pdxA [ECIAI39_0055] and pdxJ [ECIAI39_2769] | -
PDX5PO2: Pyridoxine 5'-phosphate oxidase (anaerboic | NAD+ + Pyridoxine 5'-phosphate → H+ + NADH + Pyridoxal 5'-phosphate | cytosol | - | - | -
ALATA_D2: D-alanine transaminase | D-Alanine + Pyridoxal 5'-phosphate → Pyridoxamine 5'-phosphate + Pyruvate | cytosol | - | glyA [ECIAI39_2754] or ltaE [ECIAI39_0851] | -
HYPOE: Hypothetical enyme | H2O + Pyridoxamine 5'-phosphate → Phosphate + Pyridoxamine | cytosol | 3.1.3.74 | - | -
PYDAMK: Pyridoxamine kinase | ATP + Pyridoxamine → ADP + H+ + Pyridoxamine 5'-phosphate | cytosol | 2.7.1.35 | pdxK [ECIAI39_2564] | -
PYAM5PO: Pyridoxamine 5'-phosphate oxidase | H2O + O2 + Pyridoxamine 5'-phosphate → Hydrogen peroxide + Ammonium + Pyridoxal 5'-phosphate | cytosol | 1.4.3.5 | pdxH [ECIAI39_1417] | -
ALATA_L2: Alanine transaminase | L-Alanine + Pyridoxal 5'-phosphate → Pyridoxamine 5'-phosphate + Pyruvate | cytosol | - | ltaE [ECIAI39_0851] or glyA [ECIAI39_2754] | -
PYDXPP: Pyridoxal 5-phosphate phosphatase | H2O + Pyridoxal 5'-phosphate → Phosphate + Pyridoxal | cytosol | 3.1.3.74 | cof [ECIAI39_0227] or yigL [ECIAI39_3183] or ybhA [ECIAI39_0734] | -
PYDXK: Pyridoxal kinase | ATP + Pyridoxal → ADP + H+ + Pyridoxal 5'-phosphate | cytosol | 2.7.1.35 | pdxY [ECIAI39_1419] or pdxK [ECIAI39_2564] | -
PDX5POi: Pyridoxine 5'-phosphate oxidase | O2 + Pyridoxine 5'-phosphate → Hydrogen peroxide + Pyridoxal 5'-phosphate | cytosol | 1.4.3.5 | pdxH [ECIAI39_1417] | -
PDXPP: Pyridoxine 5-phosphate phosphatase | H2O + Pyridoxine 5'-phosphate → Phosphate + Pyridoxine | cytosol | 3.1.3.74 | ybhA [ECIAI39_0734] | -
PYDXNK: Pyridoxine kinase | ATP + Pyridoxine → ADP + H+ + Pyridoxine 5'-phosphate | cytosol | 2.7.1.35 | pdxK [ECIAI39_2564] | -
THZPSN3: Thiazole phosphate synthesis | ATP + Dehydroglycine + 1-deoxy-D-xylulose 5-phosphate + H+ + IscS with bound sulfur + NADPH → 4-Methyl-5-(2-phosphoethyl)-thiazole + AMP + CO2 + 2 H2O + IscS sulfur acceptor protein + NADP+ + Diphosphate | cytosol | - | iscS [ECIAI39_2731] and thiF [ECIAI39_4382] and thiH [ECIAI39_4379] and thiI [ECIAI39_0253] and thiS [ECIAI39_4381] | -
TMPPP: Thiamine-phosphate diphosphorylase | 2-Methyl-4-amino-5-hydroxymethylpyrimidine diphosphate + 4-Methyl-5-(2-phosphoethyl)-thiazole + H+ → Diphosphate + Thiamin monophosphate | cytosol | 2.5.1.3 | thiE [ECIAI39_4383] | -
TMPK: Thiamine-phosphate kinase | ATP + Thiamin monophosphate → ADP + Thiamine diphosphate | cytosol | 2.7.4.16 | thiL [ECIAI39_0259] | -
TDP: Thiamin pyrophosphatase | H2O + Thiamine diphosphate → H+ + Phosphate + Thiamin monophosphate | cytosol | 3.6.1.-, 3.6.1.15 | ymfB [ECIAI39_2003] | -
ThDPAT: ThDP adenylyl transferase | ADP + H+ + Thiamine diphosphate → Adenosine thiamine triphosphate + Phosphate | cytosol | 2.7.7 | - | -
ICYSDS: ISC Cysteine desulfuration | L-Cysteine + IscS sulfur acceptor protein → L-Alanine + IscS with bound sulfur | cytosol | - | iscS [ECIAI39_2731] | -
AOXSr2: 8-amino-7-oxononanoate synthase | L-Alanine + Pimeloyl-[acyl-carrier protein] → 8-Amino-7-oxononanoate + Acyl carrier protein + CO2 | cytosol | 2.3.1.47 | bioF [ECIAI39_0752] | -
AMAOTr: Adenosylmethionine-8-amino-7-oxononanoate transaminase | 8-Amino-7-oxononanoate + S-Adenosyl-L-methionine ⇌ S-Adenosyl-4-methylthio-2-oxobutanoate + 7,8-Diaminononanoate | cytosol | 2.6.1.62 | bioA [ECIAI39_0750] | -
DBTS: Dethiobiotin synthase | ATP + CO2 + 7,8-Diaminononanoate → ADP + Dethiobiotin + 3 H+ + Phosphate | cytosol | 6.3.3.3 | bioD [ECIAI39_0754] | -
BTS5: Biotin synthase | [2Fe-2S] iron-sulfur cluster + S-Adenosyl-L-methionine + Dethiobiotin → [2Fe-1S] desulfurated iron-sulfur cluster + Biotin + 5'-Deoxyadenosine + H+ + L-Methionine | cytosol | - | bioB [ECIAI39_0751] | -
I2FE2SR: ISC [2Fe-2S] regeneration | [2Fe-1S] desulfurated iron-sulfur cluster + IscS with bound sulfur + IscU scaffold protein → 4 H+ + IscS sulfur acceptor protein + IscU with bound [2Fe-2S] cluster | cytosol | - | iscS [ECIAI39_2731] and iscU [ECIAI39_2730] | -
I2FE2SS2: ISC [2Fe-2S] Synthesis II | FADH2 + 2 Fe2+ + 2 IscS with bound sulfur + IscU with bound [2Fe-2S] cluster → FAD + 6 H+ + 2 IscS sulfur acceptor protein + IscU with two bound [2Fe-2S] clusters | cytosol | - | cyaY [ECIAI39_2983] and iscS [ECIAI39_2731] and iscU [ECIAI39_2730] | -
I4FE4SR: ISC [4Fe-4S] Reduction | FADH2 + 2 H+ + IscU with two bound [2Fe-2S] clusters → FAD + IscU with bound [4Fe-4S] cluster | cytosol | - | iscU [ECIAI39_2730] | -
I4FE4ST: ISC [4Fe-4S] Transfer | 4 H+ + IscU with bound [4Fe-4S] cluster → [4Fe-4S] iron-sulfur cluster + IscU scaffold protein | cytosol | - | iscA [ECIAI39_2729] and iscU [ECIAI39_2730] | -
FESD1s: Iron-sulfur cluster damage (peroxide, spontaneous) | 2 [4Fe-4S] iron-sulfur cluster + Hydrogen peroxide + 2 H+ → 2 [3Fe-4S] damaged iron-sulfur cluster + 2 Iron (Fe3+) + 2 H2O | cytosol | - | none (spontaneous) | -
FESR: Iron-sulfur cluster repair | [3Fe-4S] damaged iron-sulfur cluster + Fe2+ → [4Fe-4S] iron-sulfur cluster | cytosol | - | ytfE [ECIAI39_4681] | -
FESD2s: Iron-sulfur cluster damage (nitrous oxide, spontaneous) | 2 [4Fe-4S] iron-sulfur cluster + 2 H+ + 2 Nitric oxide → 2 [3Fe-4S] damaged iron-sulfur cluster + 2 Iron (Fe3+) + H2O + Nitrous oxide | cytosol | - | none (spontaneous) | -
FE3Ri: Fe(III) reduction | FADH2 + 2 Iron (Fe3+) → FAD + 2 Fe2+ + 2 H+ | cytosol | - | fre [ECIAI39_3153] | -
FCLT: Ferrochelatase | Fe2+ + Protoporphyrin → 2 H+ + Protoheme | cytosol | 4.99.1.1 | hemH [ECIAI39_0196] | -
I2FE2SS: ISC [2Fe-2S] Synthesis | FADH2 + 2 Fe2+ + 2 IscS with bound sulfur + IscU scaffold protein → FAD + 6 H+ + 2 IscS sulfur acceptor protein + IscU with bound [2Fe-2S] cluster | cytosol | - | cyaY [ECIAI39_2983] and iscS [ECIAI39_2731] and iscU [ECIAI39_2730] | -
I2FE2ST: ISC [2Fe-2S] Transfer | 4 H+ + IscU with bound [2Fe-2S] cluster → [2Fe-2S] iron-sulfur cluster + IscU scaffold protein | cytosol | - | iscA [ECIAI39_2729] and iscU [ECIAI39_2730] | -
S2FE2SS: SUF [2Fe-2S] Synthesis | ATP + FADH2 + 2 Fe2+ + H2O + SufBCD scaffold complex + 2 SufSE with bound sulfur → ADP + FAD + 7 H+ + Phosphate + SufBCD with bound [2Fe-2S] cluster + 2 SufSE sulfur acceptor complex | cytosol | - | cyaY [ECIAI39_2983] and sufB [ECIAI39_1375] and sufC [ECIAI39_1376] and sufD [ECIAI39_1377] and sufE [ECIAI39_1379] and sufS [ECIAI39_1378] | -
S2FE2SS2: SUF [2Fe-2S] Synthesis II | ATP + FADH2 + 2 Fe2+ + H2O + SufBCD with bound [2Fe-2S] cluster + 2 SufSE with bound sulfur → ADP + FAD + 7 H+ + Phosphate + SufBCD with two bound [2Fe-2S] clusters + 2 SufSE sulfur acceptor complex | cytosol | - | cyaY [ECIAI39_2983] and sufB [ECIAI39_1375] and sufC [ECIAI39_1376] and sufD [ECIAI39_1377] and sufE [ECIAI39_1379] and sufS [ECIAI39_1378] | -
S4FE4SR: SUF [4Fe-4S] Reduction | FADH2 + 2 H+ + SufBCD with two bound [2Fe-2S] clusters → FAD + SufBCD with bound [4Fe-4S] cluster | cytosol | - | sufB [ECIAI39_1375] and sufC [ECIAI39_1376] and sufD [ECIAI39_1377] | -
S4FE4ST: SUF [4Fe-4S] Transfer | 4 H+ + SufBCD with bound [4Fe-4S] cluster → [4Fe-4S] iron-sulfur cluster + SufBCD scaffold complex | cytosol | - | sufA [ECIAI39_1374] and sufB [ECIAI39_1375] and sufC [ECIAI39_1376] and sufD [ECIAI39_1377] | -
LIPOS: Lipoate synthase | [4Fe-4S] iron-sulfur cluster + 2 S-Adenosyl-L-methionine + H+ + NAD+ + Octanoate (protein bound) → [2Fe-2S] iron-sulfur cluster + 2 5'-Deoxyadenosine + 2 Fe2+ + Lipoate (protein bound) + 2 L-Methionine + NADH | cytosol | - | lipA [ECIAI39_0603] | -
5DOAN: 5'-deoxyadenosine nuclosidase | 5'-Deoxyadenosine + H2O → 5'-deoxyribose + Adenine | cytosol | - | pfs [ECIAI39_0163] | -
SHCHF: Sirohydrochlorin ferrochelatase | Fe2+ + Sirohydrochlorin → 3 H+ + Siroheme | cytosol | 4.99.1.4 | cysG [ECIAI39_3852] | -
S2FE2SR: SUF [2Fe-2S] regeneration | [2Fe-1S] desulfurated iron-sulfur cluster + ATP + H2O + SufBCD scaffold complex + SufSE with bound sulfur → ADP + 5 H+ + Phosphate + SufBCD with bound [2Fe-2S] cluster + SufSE sulfur acceptor complex | cytosol | - | sufB [ECIAI39_1375] and sufC [ECIAI39_1376] and sufD [ECIAI39_1377] and sufE [ECIAI39_1379] and sufS [ECIAI39_1378] | -
S2FE2ST: SUF [2Fe-2S] Transfer | 4 H+ + SufBCD with bound [2Fe-2S] cluster → [2Fe-2S] iron-sulfur cluster + SufBCD scaffold complex | cytosol | - | sufA [ECIAI39_1374] and sufB [ECIAI39_1375] and sufC [ECIAI39_1376] and sufD [ECIAI39_1377] | -
SCYSDS: SUF Cysteine desulfuration | L-Cysteine + SufSE sulfur acceptor complex → L-Alanine + SufSE with bound sulfur | cytosol | - | sufE [ECIAI39_1379] and sufS [ECIAI39_1378] | -
MOADSUx: MoaD sulfuration (nadh, assumed) | IscS with bound sulfur + MoaD Protein with bound AMP + NADH → AMP + IscS sulfur acceptor protein + MoaD Protein with thiocarboxylate + NAD+ | cytosol | - | iscS [ECIAI39_2731] and moaD [ECIAI39_0760] | -
MPTS: Molybdopterin synthase | Cyclic pyranopterin monophosphate + Copper + 2 MoaD Protein with thiocarboxylate → 5 H+ + 2 MoaD Protein with carboxylate + Molybdopterin | cytosol | - | moaD [ECIAI39_0760] and moaE [ECIAI39_0761] | -
MPTSS: Molybdopterin synthase sulfurylase | ATP + H+ + MoaD Protein with carboxylate → MoaD Protein with bound AMP + Diphosphate | cytosol | - | moeB [ECIAI39_0803] | -
MPTAT: Molybdopterin adenylyltransferase | ATP + H+ + Molybdopterin → Adenylated molybdopterin + Diphosphate | cytosol | 2.7.7.75 | mogA [ECIAI39_0009] | -
BMOCOS: Bis-molybdenum cofactor synthase | Molybdenum cofactor + Adenylated molybdopterin → AMP + Bis-molybdenum cofactor + Copper | cytosol | - | moeA [ECIAI39_0804] | -
BMOGDS1: Bis-molybdopterin guanine dinucleotide synthase (single GDP) | Bis-molybdenum cofactor + GTP + H+ → Bis-molybdopterin mono-guanine dinucleotide + Diphosphate | cytosol | - | mobA [ECIAI39_3143] or (mobA [ECIAI39_3143] and mobB [ECIAI39_3144]) | -
BMOGDS2: Bis-molybdopterin guanine dinucleotide synthase | Bis-molybdopterin mono-guanine dinucleotide + GTP + H+ → Bis-molybdopterin guanine dinucleotide + Diphosphate | cytosol | - | mobA [ECIAI39_3143] or (mobA [ECIAI39_3143] and mobB [ECIAI39_3144]) | -
BWCOS: Tungsten bispterin cofactor synthase | Adenylated molybdopterin + Tungsten binding cofactor → AMP + Tungsten bispterin cofactor + Copper | cytosol | - | moeA [ECIAI39_0804] | -
BWCOGDS1: Tungsten bispterin guanine dinucleotide synthase (single GDP) | Tungsten bispterin cofactor + GTP + H+ → Tungsten bispterin cofactor mono-guanine dinucleotide + Diphosphate | cytosol | - | mobA [ECIAI39_3143] or (mobA [ECIAI39_3143] and mobB [ECIAI39_3144]) | -
BWCOGDS2: Tungsten bispterin guanine dinucleotide synthase | Tungsten bispterin cofactor mono-guanine dinucleotide + GTP + H+ → Tungsten bispterin cofactor guanine dinucleotide + Diphosphate | cytosol | - | mobA [ECIAI39_3143] or (mobA [ECIAI39_3143] and mobB [ECIAI39_3144]) | -
MOCOS: Molybdenum cofactor synthase | 2 H+ + Molybdate + Adenylated molybdopterin → AMP + Copper + H2O + Molybdenum cofactor | cytosol | - | moeA [ECIAI39_0804] | -
MOCDS: Molybdopterin cytidine dinucleotide synthase | CTP + H+ + Molybdenum cofactor → Molybdopterin cytosine dinucleotide + Diphosphate | cytosol | - | ygfJ [ECIAI39_3292] | -
MOGDS: Molybdopterin guanine dinucleotide synthase | GTP + H+ + Molybdenum cofactor → Molybdopterin guanine dinucleotide + Diphosphate | cytosol | - | mobA [ECIAI39_3143] or (mobA [ECIAI39_3143] and mobB [ECIAI39_3144]) | -
WCOS: Tungsten pterin cofactor synthase | 2 H+ + Adenylated molybdopterin + Tungstate → AMP + Copper + H2O + Tungsten binding cofactor | cytosol | - | moeA [ECIAI39_0804] | -
THZPSN: Thiazole phosphate synthesis | ATP + L-Cysteine + 1-deoxy-D-xylulose 5-phosphate + L-Tyrosine → 4-Hydroxy-benzyl alcohol + 4-Methyl-5-(2-phosphoethyl)-thiazole + L-Alanine + AMP + CO2 + H2O + H+ + Diphosphate | cytosol | - | iscS [ECIAI39_2731] and thiF [ECIAI39_4382] and (thiH [ECIAI39_4379] and thiG [ECIAI39_4380]) and thiI [ECIAI39_0253] and thiS [ECIAI39_4381] | -
GLUCYS: Gamma-glutamylcysteine synthetase | ATP + L-Cysteine + L-Glutamate → ADP + Gamma-L-Glutamyl-L-cysteine + H+ + Phosphate | cytosol | 6.3.2.2 | gshA [ECIAI39_2878] | -
GTHS: Glutathione synthetase | ATP + Gamma-L-Glutamyl-L-cysteine + Glycine → ADP + Reduced glutathione + H+ + Phosphate | cytosol | 6.3.2.3 | gshB [ECIAI39_3365] | -
FALGTHLs: Formaldehyde glutathione ligase (spontaneous) | Formaldehyde + Reduced glutathione ⇌ Hydroxymethylglutathione | cytosol | 4.4.1.22 | none (spontaneous) | -
FALDH2: Formaldehyde dehydrogenase | Hydroxymethylglutathione + NAD+ ⇌ S-Formylglutathione + H+ + NADH | cytosol | 1.1.1.284 | frmA [ECIAI39_0322] | -
SFGTHi: S-Formylglutathione hydralase | S-Formylglutathione + H2O → Formate + Reduced glutathione + H+ | cytosol | 3.1.2.12 | frmC [ECIAI39_2293] or frmB [ECIAI39_0323] | -
GTHOr: Glutathione oxidoreductase | Oxidized glutathione + H+ + NADPH ⇌ 2 Reduced glutathione + NADP+ | cytosol | 1.8.1.7 | gor [ECIAI39_3990] | -
GLUTRS: Glutamyl-tRNA synthetase | ATP + L-Glutamate + TRNA (Glu) → AMP + L-Glutamyl-tRNA(Glu) + Diphosphate | cytosol | 6.1.1.17, 6.1.1.24 | gltX [ECIAI39_2546] | -
GLUTRR: Glutamyl-tRNA reductase | L-Glutamyl-tRNA(Glu) + H+ + NADPH → L-Glutamate 1-semialdehyde + NADP+ + TRNA (Glu) | cytosol | 1.2.1.70 | hemA [ECIAI39_1546] | -
G1SAT: Glutamate-1-semialdehyde aminotransferase | L-Glutamate 1-semialdehyde ⇌ 5-Amino-4-oxopentanoate | cytosol | 5.4.3.8 | hemL [ECIAI39_0158] | -
PPBNGS: Porphobilinogen synthase | 2 5-Amino-4-oxopentanoate → 2 H2O + H+ + Porphobilinogen | cytosol | 4.2.1.24 | hemB [ECIAI39_0310] | -
HMBS: Hydroxymethylbilane synthase | H2O + 4 Porphobilinogen → Hydroxymethylbilane + 4 Ammonium | cytosol | 2.5.1.61, 4.3.1.8 | hemC [ECIAI39_2985] | -
UPP3S: Uroporphyrinogen-III synthase | Hydroxymethylbilane → H2O + Uroporphyrinogen III | cytosol | 4.2.1.75 | hemD [ECIAI39_2986] | -
UPP3MT: Uroporphyrinogen methyltransferase | 2 S-Adenosyl-L-methionine + Uroporphyrinogen III → 2 S-Adenosyl-L-homocysteine + Dihydrosirohydrochlorin + H+ | cytosol | 2.1.1.107 | hemX [ECIAI39_2987] or cysG [ECIAI39_3852] | -
SHCHD2: Sirohydrochlorin dehydrogenase (NAD) | Dihydrosirohydrochlorin + NAD+ → H+ + NADH + Sirohydrochlorin | cytosol | 1.3.1.76 | cysG [ECIAI39_3852] | -